Caption: Proposed schema which depicts our hypothesis for tumor necrosis factor-α-induced increase in the expression and activity of p27kip and caspase-3 via JNK-FoxO1 to induce cell cycle arrest and apoptosis, respectively, in smooth muscle cells of human carotid plaques. However, FoxO1 may also undergo phosphorylation through PI3K-Akt pathway, and p-FoxO1 is then sequestered by chaperone protein, 14-3-3, and exported to the cytoplasm in SMCs. Thus, the latter signal would act as a negative feedback signal and protect smooth muscle cells and thus increase plaque stability.
Paper: Tumor Necrosis Factor-α Regulates p27kip Expression and Apoptosis in Smooth Muscle Cells of Human Carotid Plaques via Forkhead Transcription Factor O1. Guanghong Jia, et al. Exp Mol Pathol. ;90(1):1-8. PMC3031176, F6
Pathway figure: Tumor Necrosis FactorA Regulates p27kip Expression and Apoptosis in Smooth Muscle Cells of Human Carotid Plaques via Forkhead Transcription Factor O1
